RHEA:17653: geranylgeranyl diphosphate synthase

Enzyme classification: EC 2.5.1.29, geranylgeranyl diphosphate synthase
Equation: isopentenyl diphosphate + (2E,6E)-farnesyl diphosphate = (2E,6E,10E)-geranylgeranyl diphosphate + diphosphate
Participants:
- isopentenyl diphosphate [isopentenyl diphosphate(3−)]: CHEBI:128769; formula C5H9O7P2, charge -3; SMILES C=C(C)CCOP(=O)([O-])OP(=O)([O-])[O-]
- (2E,6E)-farnesyl diphosphate [2-trans,6-trans-farnesyl diphosphate(3−)]: CHEBI:175763; formula C15H25O7P2, charge -3; SMILES CC(C)=CCC/C(C)=C/CC/C(C)=C/COP(=O)([O-])OP(=O)([O-])[O-]
- (2E,6E,10E)-geranylgeranyl diphosphate [2-trans,6-trans,10-trans-geranylgeranyl diphosphate(3−)]: CHEBI:58756; formula C20H33O7P2, charge -3; SMILES CC(C)=CCC/C(C)=C/CC/C(C)=C/CC/C(C)=C/COP(=O)([O-])OP(=O)([O-])[O-]
- diphosphate [diphosphate(3−)]: CHEBI:33019; formula HO7P2, charge -3; SMILES O=P([O-])([O-])OP(=O)([O-])O
Reaction SMILES (left to right): C=C(C)CCOP(=O)([O-])OP(=O)([O-])[O-].CC(C)=CCC/C(C)=C/CC/C(C)=C/COP(=O)([O-])OP(=O)([O-])[O-]>>CC(C)=CCC/C(C)=C/CC/C(C)=C/CC/C(C)=C/COP(=O)([O-])OP(=O)([O-])[O-].O=P([O-])([O-])OP(=O)([O-])O
Status: approved, chemically balanced.
Gene Ontology function: GO:0004311 geranylgeranyl diphosphate synthase activity
Cross-references: MetaCyc FARNESYLTRANSTRANSFERASE-RXN; KEGG R02061

Enzymes curated in Swiss-Prot (104 proteins, 80 organisms):
- Alternaria brassicicola (Dark leaf spot agent): bsc8, Fusicoccadiene synthase (C9K2Q3; experimental; PMID:19097780)
- Arabidopsis thaliana (Mouse-ear cress): GGPPS2, Heterodimeric geranylgeranyl pyrophosphate synthase large subunit 2 (O04046; physiological direction left-to-right; experimental; PMID:9150607); GGPP6, Geranylgeranyl pyrophosphate synthase 6, mitochondrial (O22043; physiological direction left-to-right; experimental; PMID:9349257); GGPPS1, Heterodimeric geranylgeranyl pyrophosphate synthase large subunit 1, chloroplastic (P34802; physiological direction left-to-right; experimental; PMID:10759500); SPS1, Solanesyl diphosphate synthase 1, chloroplastic (Q8S948; physiological direction left-to-right; experimental; PMID:12437513); At3g32040, Geranylgeranyl pyrophosphate synthase 12, chloroplastic (Q9LHR4); At3g29430, Geranylgeranyl pyrophosphate synthase 11, chloroplastic (Q9LIA0); At3g20160, Geranylgeranyl pyrophosphate synthase 10, mitochondrial (Q9LJY2); At3g14510, Putative geranylgeranyl pyrophosphate synthase 8, chloroplastic (Q9LRR0); GGPP3, Geranylgeranyl pyrophosphate synthase 3, chloroplastic (Q9LUD9); GGPPS9, Geranylgeranyl pyrophosphate synthase 9, chloroplastic (Q9LUE1); GGPP4, Geranylgeranyl pyrophosphate synthase 4 (Q9SLG2; physiological direction left-to-right; experimental; PMID:10759500, PMID:23729351); At2g18620, Geranylgeranyl pyrophosphate synthase 7, chloroplastic (Q9ZU77)
- Aspergillus brasiliensis (strain CBS 101740 / IMI 381727 / IBT 21946): AbVS, Variediene synthase (A0A1L9UKS1; physiological direction left-to-right; experimental; PMID:31476106)
- Aspergillus calidoustus: AcldOS, Ophiobolin F synthase (A0A0U5G0B1; physiological direction left-to-right; experimental; PMID:32725018)
- Aspergillus clavatus (strain ATCC 1007 / CBS 513.65 / DSM 816 / NCTC 3887 / NRRL 1 / QM 1276 / 107): oblA, Ophiobolin F synthase oblA (A1C8C3; physiological direction left-to-right; experimental; PMID:23324037, PMID:28362483)
- Aspergillus fischeri (strain ATCC 1020 / DSM 3700 / CBS 544.65 / FGSC A1164 / JCM 1740 / NRRL 181 / WB 181) (Neosartorya fischeri): NfSS, Sesterfisherol synthase (A1DN30; physiological direction left-to-right; experimental; PMID:26332841)
- Aspergillus flavipes: tndC, Bifunctional type I diterpene synthase tndC (A0A8K1AY78; experimental; PMID:36126322)
- Aspergillus ustus: AuAS, Aspergildiene synthase (P9WEP0; physiological direction left-to-right; experimental; PMID:33480256)
- Capsicum annuum (Capsicum pepper): GGPS1, Geranylgeranyl pyrophosphate synthase, chloroplastic (P80042; experimental; PMID:1303794)
- Cochliobolus heterostrophus (strain C5 / ATCC 48332 / race O) (Southern corn leaf blight fungus) (Bipolaris maydis): tpcA, Preterpestacin I synthase tpcA (M2U578; physiological direction left-to-right; experimental; PMID:29185768); oblA, Ophiobolin F synthase oblA (M2V8C1; physiological direction left-to-right; experimental; PMID:27116000)
- Colletotrichum gloeosporioides (Anthracnose fungus) (Glomerella cingulata): CgDS, Dolasta-1(15),8-diene synthase (P9WEV7; physiological direction left-to-right; experimental; PMID:30277637)
- Colletotrichum orbiculare (strain 104-T / ATCC 96160 / CBS 514.97 / LARS 414 / MAFF 240422) (Cucumber anthracnose fungus) (Colletotrichum lagenarium): btcA, Sesterterpene synthase btcA (N4V6D4; physiological direction left-to-right; experimental)
- Diaporthe amygdali (Fusicoccum amygdali): PaFS, Fusicoccadiene synthase (A2PZA5; experimental; PMID:17360612, PMID:26734760, PMID:34108468, PMID:39365814); GGS-A, Geranylgeranyl pyrophosphate synthase A (B2DBE8; experimental; PMID:18391465); GGS-D, Geranylgeranyl pyrophosphate synthase D (B2DBE9; experimental; PMID:18391465); PaPS, Phomopsene synthase (P9WEV6; experimental; PMID:19161275, PMID:28270685); amyG, Geranylgeranyl pyrophosphate synthase amyG (W6JPP9; experimental; PMID:25036831)
- Emericella variicolor (Aspergillus stellatus): EvVS, Variediene synthase (A0A0P0ZD79; physiological direction left-to-right; experimental; PMID:26546087, PMID:40456796); EvAS, Astellifadiene synthase (A0A169T193; physiological direction left-to-right; experimental; PMID:27038368); oblA, Ophiobolin F synthase oblA (A0A1V1FVQ6; physiological direction left-to-right; experimental; PMID:27116000); EvQS, Quiannulatene synthase (A0A1Y1C7Q5; physiological direction left-to-right; experimental; PMID:27447198)
- Fusarium proliferatum (strain ET1) (Orchid endophyte fungus): FUP1, Bifunctional terpene synthase FUP1 (A0A1L7VFX3; physiological direction left-to-right; experimental; PMID:34357940)
- Geoglobus acetivorans: GACE_1337, Geranylgeranyl pyrophosphate synthase (A0A0A7GEY4; experimental; PMID:30062607)
- Homo sapiens (Human): GGPS1, Geranylgeranyl pyrophosphate synthase (O95749; experimental; PMID:16698791)
- Melampsora larici-populina (strain 98AG31 / pathotype 3-4-7) (Poplar leaf rust fungus): GGDPS, Geranylgeranyl pyrophosphate synthase (A0A858E7G0; physiological direction left-to-right; experimental; PMID:32913319)
- Melampsora lini (Rust fungus) (Xyloma lini): GGDPS, Geranylgeranyl pyrophosphate synthase (A0A858E6N7; physiological direction left-to-right; experimental; PMID:32913319)
- Mucor circinelloides f. lusitanicus (Mucor racemosus var. lusitanicus): carG, Geranylgeranyl pyrophosphate synthase (Q9P885; experimental; PMID:12695851)
- Mycobacterium tuberculosis (strain ATCC 25618 / H37Rv): grcC1, Nonaprenyl diphosphate synthase (O06428; physiological direction left-to-right; experimental; PMID:23091471, PMID:30301210, PMID:32495977); idsB, Geranylgeranyl diphosphate synthase (O50410; physiological direction left-to-right; experimental; PMID:23091471)
- Neocamarosporium betae (Beet black rot fungus) (Pleospora betae): btcA, Sesterterpene synthase btcA (A0A2Z6FZ31; physiological direction left-to-right; experimental; PMID:29185768); GGS, Geranylgeranyl pyrophosphate synthase (Q6F5E6; by similarity)
- Penicillium brasilianum: PbSS, Sesterbrasiliatriene synthase PbSS (A0A2Z6AQX7; physiological direction left-to-right; experimental; PMID:28671289)
- Penicillium chrysogenum (Penicillium notatum): PcCS, Cyclopiane-type diterpene synthase (A0A348DU52; physiological direction left-to-right; experimental; PMID:30179018)
- Penicillium roqueforti (strain FM164): PrDS, Conidiogenone synthase (W6QAE7; physiological direction left-to-right; experimental; PMID:30343633)
- Penicillium rubens (strain ATCC 28089 / DSM 1075 / NRRL 1951 / Wisconsin 54-1255) (Penicillium chrysogenum): PchDS, Conidiogenone synthase (B6HFX8; physiological direction left-to-right; experimental; PMID:30343633)
- Picosynechococcus sp. (strain ATCC 27264 / PCC 7002 / PR-6) (Agmenellum quadruplicatum): crtE, Geranylgeranyl pyrophosphate synthase (B1XJV9; physiological direction left-to-right; experimental; PMID:32523588)
- Pseudescherichia vulneris (Escherichia vulneris): crtE, Geranylgeranyl diphosphate synthase (P22873; experimental; PMID:1495965)
- Saccharomyces cerevisiae (strain ATCC 204508 / S288c) (Baker's yeast): BTS1, Geranylgeranyl pyrophosphate synthase BTS1 (Q12051; experimental; PMID:7665600)
- Sulfolobus acidocaldarius (strain ATCC 33909 / DSM 639 / JCM 8929 / NBRC 15157 / NCIMB 11770): gds, Geranylgeranyl diphosphate synthase (P39464; experimental; PMID:8182085)
- Talaromyces verruculosus (Penicillium verruculosum): PvPS, Preasperterpenoid A synthase PvPS (A0A2Z6AQX6; physiological direction left-to-right; experimental; PMID:28671289); PvCPS, Copalyl diphosphate synthase (A0A348FUE1; physiological direction left-to-right; experimental; PMID:28869716, PMID:31978464)
- African swine fever virus (isolate Pig/Kenya/KEN-50/1950) (ASFV): Ken-086, Trans-prenyltransferase (P0C9E2)
- African swine fever virus (isolate Tick/Malawi/Lil 20-1/1983) (ASFV): Mal-082, Trans-prenyltransferase (Q8V9T7)
- African swine fever virus (isolate Tick/South Africa/Pretoriuskop Pr4/1996) (ASFV): Pret-086, Trans-prenyltransferase (P0C9E0)
- African swine fever virus (isolate Warthog/Namibia/Wart80/1980) (ASFV): War-084, Trans-prenyltransferase (P0C9E1)
- African swine fever virus (strain Badajoz 1971 Vero-adapted) (Ba71V) (ASFV): Ba71V-074, Trans-prenyltransferase (Q65164)
- Apiospora sacchari (Arthrinium sacchari): dpasD, Geranylgeranyl pyrophosphate synthase dpasD (P9WEX3; by similarity)
- Aspergillus flavus: atmG, Geranylgeranyl pyrophosphate synthase atmG (Q672V6; by similarity)
- Aspergillus fumigatus (strain ATCC MYA-4609 / CBS 101355 / FGSC A1100 / Af293) (Neosartorya fumigata): spyE, Geranylgeranyl pyrophosphate synthase spyE (Q4WBI4; by similarity)
- Aspergillus nidulans (strain FGSC A4 / ATCC 38163 / CBS 112.46 / NRRL 194 / M139) (Emericella nidulans): AN1592, Geranylgeranyl pyrophosphate synthase AN1592 (A0A1U8QLG8; by similarity)
- Aspergillus versicolor: cle6, Geranylgeranyl pyrophosphate synthase cle6 (A0A3S5XFG0; by similarity)
- Bos taurus (Bovine): GGPS1, Geranylgeranyl pyrophosphate synthase (P56966)
- Catharanthus roseus (Madagascar periwinkle) (Vinca rosea): GGPS1, Geranylgeranyl pyrophosphate synthase, chloroplastic (Q42698)
- Cereibacter sphaeroides (strain ATCC 17023 / DSM 158 / JCM 6121 / CCUG 31486 / LMG 2827 / NBRC 12203 / NCIMB 8253 / ATH 2.4.1.) (Rhodobacter sphaeroides): crtE, Geranylgeranyl diphosphate synthase (P54976)
- Claviceps paspali (Rye ergot fungus): idtG, Geranylgeranyl pyrophosphate synthase idtG (J7FIX8; by similarity)
- Clitopilus passeckerianus (Pleurotus passeckerianus): GGPS, Geranylgeranyl pyrophosphate synthase (A0A2L0VXR5; by similarity)
- Clitopilus pseudopiperitus (Rhodocybe pseudopiperita): ple4, Geranylgeranyl pyrophosphate synthase (A0A6S6QJ62; by similarity)
- Colletotrichum higginsianum (strain IMI 349063) (Crucifer anthracnose fungus): dpchD, Geranylgeranyl pyrophosphate synthase dpchD (H1VQB1; by similarity)
- Cyanophora paradoxa: crtE, Geranylgeranyl diphosphate synthase (P48368)
- Dictyostelium discoideum (Social amoeba): ggps1, Geranylgeranyl pyrophosphate synthase (Q54BK1)
- Epichloe festucae (strain Fl1): ltmG, Geranylgeranyl pyrophosphate synthase ltmG (Q56RZ3; by similarity)
- Epichloe festucae var. lolii (Neotyphodium lolii) (Acremonium lolii): ltmG, Geranylgeranyl pyrophosphate synthase ltmG (Q56RZ7; by similarity)
- Eremothecium gossypii (strain ATCC 10895 / CBS 109.51 / FGSC 9923 / NRRL Y-1056) (Yeast) (Ashbya gossypii): BTS1, Geranylgeranyl pyrophosphate synthase (Q758K0)
- Fusarium fujikuroi (Bakanae and foot rot disease fungus) (Gibberella fujikuroi): GGS, Geranylgeranyl pyrophosphate synthase (Q92236)
- Gibberella fujikuroi (strain CBS 195.34 / IMI 58289 / NRRL A-6831) (Bakanae and foot rot disease fungus) (Fusarium fujikuroi): GGS2, Geranylgeranyl pyrophosphate synthase 2 (S0E627; by similarity)
- Gibberella zeae (strain ATCC MYA-4620 / CBS 123657 / FGSC 9075 / NRRL 31084 / PH-1) (Wheat head blight fungus) (Fusarium graminearum): dpfgD, Geranylgeranyl pyrophosphate synthase dpfgD (I1RL14; by similarity)
- Hericium erinaceus (Lion's mane mushroom) (Hydnum erinaceus): eriE, Geranylgeranyl pyrophosphate synthase AN1592 (A0A1V0QSA8; by similarity)
- Hevea brasiliensis (Para rubber tree) (Siphonia brasiliensis): GGPS, Geranylgeranyl pyrophosphate synthase, chloroplastic (Q94ID7)
- Hypoxylon pulicicidum: ggs1, Geranylgeranyl pyrophosphate synthase (A0A2I6PJ05; by similarity)
- Macrophomina phaseolina (strain MS6) (Charcoal rot fungus): dpmpD, Geranylgeranyl pyrophosphate synthase dpmpD (P9WEW8; by similarity)
- Metarhizium anisopliae (Entomophthora anisopliae): dpmaD, Geranylgeranyl pyrophosphate synthase dpmaD (P9WEX9; by similarity)
- Metarhizium robertsii (strain ARSEF 23 / ATCC MYA-3075) (Metarhizium anisopliae (strain ARSEF 23)): subD, Geranylgeranyl pyrophosphate synthase subD (E9F5E9; by similarity)
- Methanosarcina mazei (strain ATCC BAA-159 / DSM 3647 / Goe1 / Go1 / JCM 11833 / OCM 88) (Methanosarcina frisia): MM_1767, Geranylgeranyl diphosphate synthase (Q8PW34)
- Mus musculus (Mouse): Ggps1, Geranylgeranyl pyrophosphate synthase (Q9WTN0; physiological direction left-to-right; curator inference; PMID:10101267)
- Neurospora crassa (strain ATCC 24698 / 74-OR23-1A / CBS 708.71 / DSM 1257 / FGSC 987): al-3, Geranylgeranyl pyrophosphate synthase (P24322)
- Pantoea ananas (Erwinia uredovora): crtE, Geranylgeranyl diphosphate synthase (P21684)
- Penicillium canescens: olcC, Geranylgeranyl pyrophosphate synthase olcC (P9WEQ2; by similarity)
- Penicillium crustosum (Blue mold fungus): penG, Geranylgeranyl pyrophosphate synthase penG (A0A0E3D8P4; by similarity)
- Penicillium janthinellum (Penicillium vitale): janG, Geranylgeranyl pyrophosphate synthase janG (A0A0E3D8M9; by similarity)
- Penicillium ochrochloron: ptmG, Geranylgeranyl pyrophosphate synthase penG (A0A140JWS2; by similarity)
- Penicillium paxilli: paxG, Geranylgeranyl pyrophosphate synthase paxG (Q9C446; by similarity)
- Penicillium shearii (Eupenicillium shearii): esdpD, Geranylgeranyl pyrophosphate synthase esdpD (A0A8D5M3Y5; by similarity)
- Rattus norvegicus (Rat): Ggps1, Geranylgeranyl pyrophosphate synthase (Q6F596)
- Rhodobacter capsulatus (strain ATCC BAA-309 / NBRC 16581 / SB1003): crtE, Geranylgeranyl diphosphate synthase (P17060)
- Saccharolobus solfataricus (strain ATCC 35092 / DSM 1617 / JCM 11322 / P2) (Sulfolobus solfataricus): gds, Geranylgeranyl diphosphate synthase (P95999)
- Schizosaccharomyces pombe (strain 972 / ATCC 24843) (Fission yeast): spo9, Geranylgeranyl pyrophosphate synthase (O59703)
- Sinapis alba (White mustard) (Brassica hirta): GGPS1, Geranylgeranyl pyrophosphate synthase, chloroplastic/chromoplastic (Q43133)
- Sordaria araneosa (Pleurage araneosa): sdnC, Geranylgeranyl diphosphate synthase sdnC (A0A1B4XBK0; by similarity)
- Virgaria nigra (Botrytis nigra): Geranylgeranyl pyrophosphate synthase vniC (P9WEF2; by similarity)
- Zymoseptoria tritici (strain CBS 115943 / IPO323) (Speckled leaf blotch fungus) (Septoria tritici): GGS2, Geranylgeranyl pyrophosphate synthase 2 (F9WWF1; by similarity); GGS1, Geranylgeranyl pyrophosphate synthase 1 (F9WZD2; by similarity); GGS3, Geranylgeranyl pyrophosphate synthase 3 (F9XLC1; by similarity)

Literature: PMID:16698791, PMID:19482937, PMID:12437513, PMID:17596513, PMID:7665600, PMID:10026212
